Physiome JSim model: Comp1DecayPlus_0

MODEL NAME: Comp1DecayPlus SHORT DESCRIPTION: One compartment model with decay of substance enables units in the model End of model DIAGRAM:
_____________________________ | C(t) | | V(volume) G(consumption) | | instantaneously well mixed | |_____________________________|
DETAILED DESCRIPTION:
This is a one compartment model with a single substrate, C. C decays with rate constant G. Additionally, this model includes a tutorial on sensitivity analysis and optimization.
Compartmental models are based on mass balance equations. The compartment has a volume, V, and a time-varying concentration of a substance, C(t). An underlying assumption of compartmental models is that the material in the compartment is instantaneously well mixed.
The total amount of material, Q(t), is given by the equation Q(t)=V*C(t). The time rate of change of the amount of material is given by the derivative, dQ(t)/dt. If the volume is constant through time, then dQ(t)/dt=V*dC(t)/dt.
The rate of change of the material in the volume equals the SUM OF THE SOURCES MINUS THE SINKS for the material.
This is a model for exponential decay (and also growth). It provides a numeric solution and an analytic solution. The independent variable is named ?t? standing for time. The sink for the material is the exponential decay. It removes material from the system.
KEY WORDS: Transport physiology, compartment, compartmental, decay, one, single, sensitivity, optimization, tutorial
REFERENCES: None.
REVISION HISTORY:
JSim SOFTWARE COPYRIGHT AND REQUEST FOR ACKNOWLEDGMENT OF USE:
JSim software was developed with support from NIH grants HL088516, and HL073598. Please cite these grants in any publication for which this software is used and send one reprint of published abstracts or articles to the address given below. Academic use is unrestricted. Software may be copied so long as this copyright notice is included.
Contact Information:
The National Simulation Resource, Director J. B. Bassingthwaighte, Department of Bioengineering, University of Washington, Seattle, WA 98195-5061


Rules and equations
- d(C)/dt = G * C / V * (-1)
- analyticC = C0 * exp(G / V * time * (-1))
- Q = V * C

Parameters
C mM; V = 2 ml; C0 = 1 mM; G = 1 ml/s

Initial assignments
- C = C0